Globoside MSGG

SwissLipids class SLM:000598128.
Synonyms: an N-acetyl-alpha-neuraminosyl-(2->3)-beta-D-galactosyl-(1->3)-N-acetyl-beta-D-galactosaminyl-(1->3)-alpha-D-galactosyl-(1->4)-beta-D-galactosyl-(1->4)-beta-D-glucosyl-(1<->1')-ceramide
Parent class: Globoside
Formula: C47H76N3O36R2
SMILES: [C@H]([C@@H](*)O)(NC(=O)*)CO[C@@H]1O[C@@H]([C@@H](O[C@@H]2O[C@@H]([C@H](O[C@@H]3[C@@H]([C@@H](O[C@H]4[C@@H]([C@H]([C@H]([C@H](O4)CO)O)O[C@H]5[C@@H]([C@@H](O[C@]6(O[C@@]([C@@H]([C@H](C6)O)NC(C)=O)([H])[C@@H]([C@@H](CO)O)O)C([O-])=O)[C@H]([C@@H](CO)O5)O)O)NC(C)=O)[C@H]([C@@H](CO)O3)O)O)[C@@H]([C@H]2O)O)CO)[C@@H]([C@H]1O)O)CO
ChEBI: CHEBI:140623
Subclasses: Globoside MSGG (d18:0); Globoside MSGG (d18:1(4E)); Globoside MSGG (t18:0)
PMIDs: 17123352

CMP-N-acetyl-β-neuraminate + globoside GalGb4Cer => CMP + globoside MSGG + H+ (RHEA:65373), catalysed by ST3GAL2 (Homo sapiens)
Proteins acting on it or on its members in Homo sapiens (Human): ST3GAL2 (CMP-N-acetylneuraminate-beta-galactosamide-alpha-2,3-sialyltransferase 2)